AIPL1-PDE6 (PDE6A, PDE6B, PDE6G) complex
Homo sapiens, CORUM

Phosphodiesterase-6 (PDE6) is key to both phototransduction and health of rods and cones. Proper folding of PDE6 relies on the chaperone activity of aryl hydrocarbon receptor-interacting protein-like 1 (AIPL1) (PMID: 31488544).

Functions: visual perception; phototransduction; photoreceptor activity; 3',5'-cyclic-GMP phosphodiesterase activity
Disease: Mutations in both PDE6 and AIPL1 can cause a severe form of blindness (PMID: 31488544).
Drugs: Dipyridamole is a PDE6 photoreceptor inhibitor (PMID: 2555675).
Cell line: HEK293T cells, human cDNA expressed in E.coli
Purification: fluorescence technology; chromatography technology; x-ray crystallography
Reference: PMID 31488544

Subunits (4):
- PDE6A (phosphodiesterase 6A): Rod cGMP-specific 3',5'-cyclic phosphodiesterase subunit alpha
- PDE6G (phosphodiesterase 6G): Retinal rod rhodopsin-sensitive cGMP 3',5'-cyclic phosphodiesterase subunit gamma
- AIPL1 (AIP like 1 HSP90 co-chaperone): Aryl-hydrocarbon-interacting protein-like 1
- PDE6B (phosphodiesterase 6B): Rod cGMP-specific 3',5'-cyclic phosphodiesterase subunit beta
